Automatic matches of the figure's words to Homo sapiens gene names (unchecked): GRB2, RHOA, IGF1, YWHAZ, F2, FN1, CD14, CFP, ITGAM, MIF, CFH, C3, IL1RN, C1QA, HSP90AB1, APOE, C1QB, SPP1, HLA-C

Caption: Serum-free medium harvested from mouse peritoneal macrophages that had been exposed to LDL (control cells) or acetyl-LDL (foam cells) was analyzed with LC-ESI-MS/MS. Pathway analysis was performed on all 542 proteins detected with high confidence.Panel A: Gene Ontology (GO) analysis of network proteins. Modules enriched in GO functional categories relative to the entire mouse genome were identified by Fisher’s exact test. The number of proteins in each module is proportional to the size of the box, while the number of proteins shared by 2 modules is proportional to the thickness of the line connecting the boxes.Panel B: Schematic representation of the protein interaction network determined by pathway analysis. The network is comprised of 238 proteins (nodes) and 505 interactions (edges).Panel C: The 6 most highly connected proteins (circled in black in Panel B) in the interaction network. Sub-network of the 6 most highly connected proteins (hubs) in the overall network. Note that 5 of the 6 hubs are themselves highly interconnected.Panel D: Immune response and complement regulation modules (purple and pink spheres in Panel B, respectively).
Paper: Cholesterol Accumulation Regulates the Expression of Macrophage Proteins Implicated In Proteolysis and Complement Activation. Masashi Suzuki, et al. Arterioscler Thromb Vasc Biol. ;32(12):2910-2918. PMC3501207, Figure 1
Pathway figure: Cholesterol Accumulation Regulates the Expression of Macrophage Proteins Implicated In Proteolysis and Complement Activation.
